Ortholog: peroxin-4
KEGG ortholog K10689
Symbol: PEX4
EC: 2.3.2.23

[Pathways]
* Peroxisome - yeast (map04149)

[Functional classification]
* KEGG Orthology (KO) > Brite Hierarchies > Protein families: genetic information processing > Ubiquitin system
* Enzymes > 2. Transferases > 2.3  Acyltransferases > 2.3.2  Aminoacyltransferases > 2.3.2.23  E2 ubiquitin-conjugating enzyme
* Ubiquitin system > Ubiquitin-conjugating enzymes (E2) > Ubiquitin-conjugating enzymes

[Genes in model organisms]
* Saccharomyces cerevisiae (budding yeast): PEX4
* Arabidopsis thaliana (thale cress): PEX4
* Schizosaccharomyces pombe (fission yeast): ubc16
* Oryza sativa japonica (Japanese rice): 4330074

[Cross-references]
* COG: COG5078
* GO: 0061631
* TC: 3.A.20.1

[References]
* Zolman BK et al. Identification and functional characterization of Arabidopsis PEROXIN4 and the interacting protein PEROXIN22. Plant Cell 17:3422-35 (2005) doi:10.1105/tpc.105.035691
* Williams C et al. A conserved cysteine is essential for Pex4p-dependent ubiquitination of the peroxisomal import receptor Pex5p. J Biol Chem 282:22534-43 (2007) doi:10.1074/jbc.M702038200
